Dietary Curcumin Alleviated Acute Ileum Damage of Ducks (Anas platyrhynchos) Induced by AFB1 through Regulating Nrf2-ARE and NFKB Signaling Pathways
Dietary Curcumin Alleviated Acute Ileum Damage of Ducks (Anas platyrhynchos) Induced by AFB1 through Regulating Nrf2-ARE and NF-κB Signaling Pathways. Sanjun Jin, et al. Foods. 2021 Jun;10(6):1370. PMC8231806, F6

The antioxidant damage mechanism of dietary curcumin through Nrf2-ARE signaling pathway to elevate the expression of its downstream genes, including the antioxidant enzymatic system (CAT, SOD1, GPX and GST) and phase Ⅱ detoxification enzymes (NQO-1, HO-1, GCLC and GCLM), as well as anti-inflammatory mechanism via inhibiting expression of genes related to NF-κB signaling pathway.

Possible Homo sapiens genes, matched automatically to the figure's text: KEAP1, CAT, NQO1, GCLC, GCLM, TLR4, TXNIP, NLRP3, RELA
